Pathway figure: Metabolic pathways and correlations of oxysterols
Paper: Associations between lifestyle, health, and clinical characteristics and circulating oxysterols and cholesterol precursors in women diagnosed with breast cancer: a cross-sectional study. Nina Sophia Decker, et al. Sci Rep. 2024;14(NA). PMC10904394, F1

Caption: Metabolic pathways and correlations of oxysterols. (A) Metabolic pathways of oxysterols. Metabolic pathways of oxysterols and corresponding enzymes or reactive oxygen species (ROS). Grey color indicates oxysterols that were not measured in our study (needed for completeness of this figure). *Please note that these are not fixed subgroups, but created with the purpose of providing a better overview of the results. Adapted from1,16–19 (B) Correlation matrix of circulating oxysterols: MARIE patient cohort. Spearman partial correlation coefficients, adjusted for age and center; using imputed, log2-transformed values. n = 2269, except 7-DC (n = 2209), 24-DHLan (n = 1019), 22R-HC (n = 263), 24,25-EC (n = 86). Abbreviations: 24S-HC = 24S-hydroxycholesterol; 7a-HC = 7α-hydroxycholesterol; 7b-HC = 7β-hydroxycholesterol; ; 7-KC = 7-ketocholesterol; 5a6a-EC = 5α,6α-epoxycholesterol; 5b6b-EC = 5β,6β-epoxycholesterol; THC = 5α,6β-dihydroxycholestanol; 7-DC = 7-dehydrocholesterol; Lan = lanosterol; 24-DHLan = 24,25-dihydrolanosterol; Desmos = desmosterol; 22R-HC = 22R- hydroxycholesterol; 24,25-EC = 24,25-epoxycholesterol; BMI = body mass index. *Please not that these are not fixed subgroups, but created with the purpose of providing a better overview of the results. **22R-HC and 24,25-EC are excluded from cross-sectional analyses due to high amount of values below LOD. Adapted from10
